MNXR206989: reaction in the MetaNetX namespace

Reaction: Telmisartan Glucuronide [side 1] = Telmisartan Glucuronide [side 2]
Mass and charge balanced. Transport between compartments.
Compounds:
- Telmisartan Glucuronide (MNXM1560774; vmhM:tlms_glc), C39H37N4O8, charge -1, SMILES CCCC1=NC2=C(C=C(C3=NC4=CC=CC=C4N3C)C=C2C)N1CC1=CC=C(C2=CC=CC=C2C(=O)O[C@H]2OC(C(=O)[O-])[C@H](O)[C@@H](O)[C@@H]2O)C=C1

The same reaction in each source database:
- VMH TLMS_GLCt: Telmisartan Glucuronide [extracellular] => Telmisartan Glucuronide [cytosol]
- VMH TLMS_GLCtex: Telmisartan Glucuronide [extracellular] => Telmisartan Glucuronide [periplasm]
